GABA transporter subfamily
Organism: Homo sapiens
Source: scConnect, family

Members (6):
1. SLC6A1, SLC6A11, SLC6A12, SLC6A13, SLC6A6, SLC6A8